beta-D-Glucopyranuronic acid
KEGG compound C08350
Also called: beta-D-Glucuronic acid

[Properties]
  Formula: C6H10O7
  Exact mass: 194.0427
  Mol weight: 194.14

[Cross-references]
  PubChem: 10547
  ChEBI: 28860
  PDB-CCD: BDP[PDBj]
  NIKKAJI: J283.110D
